Curated chemical-gene interactions, Comparative Toxicogenomics Database
Organism: Mus musculus

The compound binds to protein:
- Drd3 (PMID 15203435)

Interactions in context:
- [the compound binds to and results in increased activity of DRD3 protein] which results in decreased susceptibility to Cocaine (PMID 18566292)
- [the compound co-treated with Cocaine] affects the localization of DRD3 protein (PMID 18566292)
- bisphenol A inhibits the reaction [the compound binds to DRD3 protein] (PMID 15203435)
- SB 277011 inhibits the reaction [[the compound binds to and results in increased activity of DRD3 protein] which results in decreased susceptibility to Cocaine] (PMID 18566292)

Compound: 3,4,4a,10b-tetrahydro-4-propyl-2H,5H-(1)benzopyrano(4,3-b)-1,4-oxazin-9-ol (MeSH C062458)
